Charcoal, activated (USP)
KEGG drug D03251
Also called: Medicinal carbon (JP19)

## Efficacy
- Antidiarrheal, Antidote, Pharmaceutic aid (adsorbent)

## Classification
- Anatomical Therapeutic Chemical (ATC) classification > A ALIMENTARY TRACT AND METABOLISM > A07 ANTIDIARRHEALS, INTESTINAL ANTIINFLAMMATORY/ANTIINFECTIVE AGENTS > A07B INTESTINAL ADSORBENTS > A07BA Charcoal preparations > A07BA01 Medicinal charcoal
- Therapeutic category of drugs in Japan > 2  Agents affecting individual organs > 23  Digestive organ agents > 231  Antidiarrheals, intestinal regulators > 2319  others
- Classification of Japanese OTC drugs > Agents for digestive organs > 16 Antidiarrheals
- Risk category of Japanese OTC drugs > Third-class OTC drugs > Crude drugs > Charcoal
- Drugs listed in the Japanese Pharmacopoeia > Chemicals

## Comment
- Therapeutic category: 2319
- ATC code: A07BA01
- Product: D03251<JP>

## Cross-references
- CAS: 16291-96-6
- PubChem: 17397404
